A drug

## Efficacy
Pharmaceutic aid (vehicle)

This drug is Wheat starch (JP19).
KEGG drug D05253
Also called: Starch, wheat (NF)

## Classification
Crude drugs > Monocot plants > Poaceae (grass family)
Drugs listed in the Japanese Pharmacopoeia > Chemicals

## Cross-references
CAS: 9005-25-8
PubChem: 17398257
J-GLOBAL: J203.726B J203.727K J203.739D J203.741F
